Text mining of the figure suggests these Homo sapiens genes: ARG1, FOXP3, TMPRSS2, ACE2, IL6, MTOR
Text mining of the figure suggests these Mus musculus genes: Arg1, Foxp3, Tmprss2, Ace2, Il6, Mtor

Caption: Schematic diagram of the relationships among SARS-CoV-2, ACE2, host immunity, and microorganisms. (1) Microbiota metabolites such as butyrate exert anti-inflammatory effects by up-regulating arginase 1 (Arg1) expression, down-regulating Nos2, IL6, and IL-12, and inhibiting tumor necrosis factor (TNF) activity. In addition, short-chain fatty acids inhibit histone deacetylases and increase the expression of foxp3 through the GPR43 receptor, thereby enhancing the regulatory function of FOXP3 + Treg cells resulting in anti-inflammatory effects. On the other aspect, short-chain fatty acids can inhibit TMPRSS2 gene expression and up-regulate antiviral pathways to inhibit viral entry. (2) The SARS-CoV-2 is activated by TMPRSS2, binds to ACE2 and enters the gut, can destroy the gut barrier and causes microbiota dysbiosis. (3) SARS-CoV-2 infection suppresses the JAK-STAT pathway of type I and type III interferon responses, and the protein encoded by ISGF3 that limits viral infection will be diminished. Besides, SARS-CoV-2 infection downregulates the expression of ACE2, weakens its ability to regulate the RAS system, and over activates the immune response. Dysregulated gut microbes and their metabolites can also stimulate the production of cytokines, causing a cytokine storm. (4) SARS-CoV-2 spike protein activates the Ras-Raf-MEK-ERK-VEGF pathway in intestinal epithelial cells and promotes vascular endothelial growth factor (VEGF) production, which leads to vascular permeability and inflammation. (5) ACE2 regulates the expression of the amino acid transporter B0AT1, which affects microbiota composition through mTOR-mediated antimicrobial peptide production.
Paper: Microbiota and COVID-19: Long-term and complex influencing factors. Jiaqi Gang, et al. Front Microbiol. 2022;13:963488. PMC9417543, F1
Pathway figure: Microbiota and COVID-19: Long-term and complex influencing factors
